MNXR169843: nitric-oxide synthase (flavodoxin)

Reaction: 3 reduced [flavodoxin] + 4 O2 + 2 L-arginine = 3 oxidized [flavodoxin] + 2 nitric oxide + 2 L-citrulline + 4 H2O
Not balanced or not checked.
Compounds:
- reduced [flavodoxin] (MNXM1090175; rheaG:10622)
- O2 (MNXM735438; chebi:15379), O2, charge 0, SMILES O=O
- L-arginine (MNXM739527; chebi:32682), C6H15N4O2, charge 1, SMILES NC(=[NH2+])NCCC[C@H]([NH3+])C(=O)[O-]
- oxidized [flavodoxin] (MNXM1090176; rheaG:10623)
- nitric oxide (MNXM1107902; chebi:16480), NO, charge 0, SMILES [N]=O
- L-citrulline (MNXM732471; chebi:57743), C6H13N3O3, charge 0, SMILES NC(=O)NCCC[C@H]([NH3+])C(=O)[O-]
- H2O (WATER; mnx:WATER), H2O, charge 0, SMILES [H]O[H]
EC numbers: 1.14.14.47 (nitric-oxide synthase (flavodoxin))

The same reaction in each source database:
- Rhea 52324: 3 reduced [flavodoxin] + 2 L-arginine + 4 O2 = 3 oxidized [flavodoxin] + 2 L-citrulline + 2 nitric oxide + 4 H2O + 5 H(+)
